Grm1 (MGI:MGI:1351338)
Organism: Mus musculus
Type: Gene Ontology causal activity model

Annotated activities:
- Grm1 has PLC activating G protein-coupled glutamate receptor activity [PMID 9185557]
- Grm1 acts causally upstream of or within cellular response to electrical stimulus [PMID 21052544]
- Grm1 has protein binding; input Homer2 [PMID 9808458]
- Grm1 has protein binding; input Homer3; occurs in Purkinje cell [PMID 18480293]
- Grm1 has protein binding; input Itpr1 [PMID 15579147]
- Grm1 has protein binding; input Homer1 [PMID 15579147]
Other statements:
- Grm1 (active in dendriole) [PMID 16957075]
- Grm1 (located in dendriole) [PMID 33488348]
- Grm1 (located in nucleus) [PMID 15579147]
- Grm1 (located in postsynaptic density (part of cerebellum)) [PMID 15579147]